Pathway figure: N-Dealkylation of terbinafine pathways leading to formation of reactive TBF-A
Paper: CYP2C19 and 3A4 Dominate Metabolic Clearance and Bioactivation of Terbinafine Based on Computational and Experimental Approaches. Mary A. Davis, et al. Chem Res Toxicol. ;32(6):1151-1164. PMC6692898, Figure 1
Text mining of the figure suggests these Homo sapiens genes: PTPN5

Caption: N-Dealkylation of terbinafine pathways leading to formation of reactive TBF-A. Three N-dealkylation pathways for terbinafine yield TBF-A (m/z 384, dansyl labeled). Pathway 1 (red) is a single-step pathway directly yielding TBF-A and N-methyl-1-naphthyl methylamine (m/z 405, dansyl labeled) as a co-metabolite (Step 1.1). Pathway 2 (blue) is a two-step pathway first yielding desmethyl-terbinafine (m/z 511, dansyl labeled) and formaldehyde via N-demethylation (Step 2.1), followed by the generation of 1-naphthyl methylamine (m/z 391, dansyl labeled) and TBF-A from desmethyl-terbinafine (Step 2.2a). Pathway 3 (green) is a two-step pathway first yielding 1-naphthaldehyde (m/z 404, dansyl labeled) and N-methyl-6,6-dimethyl-2-hepten-4-yn-1-amine (Step 3.1), which undergoes N-dealkylation to yield TBF-A (Step 3.2a). There are three non-N-dealkylation primary metabolites of terbinafine from alternate pathways. Hydroxyterbinafine (m/z 308) and two isomers of terbinafine dihydrodiol (m/z 326) were also observed in this study (shown in the box). Carboxyterbinafine has been reported by others, but was not observed under our steady-state conditions.,
